Possible Homo sapiens genes, matched automatically to the figure's text: TP53, STAT3, GNAS, PARP1, ROS1, LGALS1, NFKBIA, MMP9, ALK, KLF4, MYC, RB1, SRC, ABL1, CP, CD44, RET, NGFR, TOP1, MTOR, PDGFRB, ERBB2, NTRK3, TNK2, NTRK2, HSP90AA1, RRM1, JAK2, RRM2, HSP90B1, EGFR, ASAP1, MMP7, HSP90AB1, CDH2
Possible Mus musculus genes, matched automatically to the figure's text: Stat3, Gnas, Parp1, Ros1, Lgals1, Nfkbia, Mmp9, Alk, Klf4, Myc, Rb1, Src, Abl1, Cp, Cd44, Ret, Bdnf, Ngfr, Top1, Mtor, Pdgfrb, Ngf, Erbb2, Ntrk3, Tnk2, Ntf3, Ntrk2, Hsp90aa1, Rrm1, Jak2, Rrm2, Hsp90b1, Egfr, Ms12, Asap1, Mmp7, Hsp90ab1, Cdh2

Caption: Targeting neurotrophins is one candidate for a new treatment strategy for PDAC. We retrieved associated molecules from QIAGEN Ingenuity Pathway Analysis. This network was generated, mainly focusing on TRK, through the use of QIAGEN Ingenuity Pathway Analysis. Direct interactions are shown in this network (excluding indirect interactions). The molecules with the green outline are components of the canonical pathway of axon guidance signaling. The nodes filled in with yellow are neurotrophins, their receptors. Emerging evidence has shown that TRK inhibitors (blue) link together with the yellow nodes (blue arrow lines). Furthermore, we have delineated the molecules of axon guidance signaling, which previously have demonstrated a direct relationship to not only cancer growth but also neurotrophins and their receptors. This network reveals that neurotrophins and their receptors are linked to PDAC progression via various molecules and signaling pathways. The established network reveals that several tropomyosin receptor kinase inhibitors would have anti‐cancer effects by suppressing the neurotrophin‐related pathways in PDAC
Paper: Roles of the nervous system in pancreatic cancer. Taiichi Wakiya, et al. Ann Gastroenterol Surg. 2021 Sep;5(5):623-633. PMC8452481, F3
Pathway figure: The nervous system in pancreatic cancer
